Candidate Homo sapiens genes, from OCR of the figure and alias matching: CLOCK, PCNA, FFAR3, TLR4, PGLYRP1, FGF21, NOD2

Caption: The propylthiouracil (PTU)-induced rats exhibited hypothermia, disrupted body temperature (Tb) rhythm and hyperinflammation. Administration of ginseng (GS) to these rats reversed these phenotypes to the control levels, which was associated with activation of genes involved in thermal sensation, up-regulation of genes associated with the peripheral circadian clock such as Bmal1, and down-regulation of genes linked to inflammation, such as NF-κB, TNF-α, and TLR4, in the small intestine, liver and brown adipose tissue (BAT). Furthermore, ginseng treatment modulated the gut microbiota, increased metabolite-related receptors (such as FFAR3 and FXR) and reduced LPS-related receptors or sensors (such as TLR4 and Pglyrp1), leading to up-regulation of cAMP-PKA signaling pathway and down-regulation of the PI3K-AKT signaling pathway, and consequently reductions in systemic and local inflammation. Both the in vitro and vivo studies demonstrate that ginseng extracts could increase gene expression of circadian clock and reduce gene expression of inflammatory cytokines directly and indirectly through gut microbiota modulation and mediated by PI3K-AKT signaling pathways. The graphics was created with BioRender.com
Paper: Ginseng extracts improve circadian clock gene expression and reduce inflammation directly and indirectly through gut microbiota and PI3K signaling pathway. Xue-Ying Zhang, et al. NPJ Biofilms Microbiomes. 2024;10(NA). PMC10950852, F9
Pathway figure: Paradigm illustrates the beneficial efficacy of ginseng extracts in modulating circadian rhythm and inflammation
